L-glutamate biosynthesis V

Organisms with evidence: Vitis vinifera, Arabidopsis thaliana
Source: PlantCyc 17.0

Identifier: PWY-4341
Pathway class: L-glutamate Biosynthesis
References: PMID 12172846, 9596633, 9057836

Summary:
Glutamate synthase (glutamine-oxoglutarate aminotransferase, GOGAT) is an important enzyme involved in ammonia (nitrogen) assimilation. Arabidopsis, like many other plants, has both NADH-dependent and Ferredoxin-dependent GOGAT (Fd-GOGAT). The ferredoxin-dependent GOGAT is the predominant form found in Arabidopsis. There are two genes in Arabidopsis encoding Fd-GOGAT. GLU1 is primarily expressed in the leaves and its expression is induced by light and sucrose, whereas GLU2 is preferentially expressed in roots. GLU1 plays a major role in assimilating the large amount of ammonia released from photorespiration and is also involved in primary nitrogen assimilation in leaves. GLU2 may be involved in primary nitrogen assimilation in roots.

Steps:
1. 2-oxoglutarate + L-glutamine + 2 reduced ferredoxin [iron-sulfur] cluster + 2 H+ => 2 L-glutamate + 2 oxidized ferredoxin [iron-sulfur] cluster (EC 1.4.7.1; GLUTAMATE-SYNTHASE-FERREDOXIN-RXN)
   enzyme: glutamate synthase [Vitis vinifera], gene not recorded (protein glutamate synthase (ferredoxin-dependent)). Note: There are two isoforms of glutamate synthase in plants, a ferredoxin-dependent form and an NADH-dependent form. The two isoforms are distributed in different tissues and at different developmental stages [PMID 12231780, 15501908]. The ferredoxin-dependent isoform is the major enzymic form in green leaves. It is essential for the re-assimilation of ammonium released from photorespiration and from primary ammonium assimilation. Most reported plant ferredoxin-dependent isoforms are monomeric.
   enzyme: glutamate synthase (ferredoxin-dependent) [Arabidopsis thaliana], encoded by AT5G04140; evidence: PMID 9596633. Note: There are two genes in Arabidopsis encoding ferredoxin-dependent glutamate synthase. GLU1 is primarily expressed in the leaves and its expression is induced by light and sucrose, whereas GLU2 is preferentially expressed in roots. Both GLU1 and GLU2 have a chloroplast targetting signal. GLU1 plays a major role in assimilating the large amount of ammonia released from photorespiration and is also involved in primary nitrogen assimilation in leaves. GLU2 may be involved in primary nitrogen assimilation in roots. The GLU1 mutant which has drastically reduced leaf Fd-GOGAT activities is not viable under photorespiration conditions. The GLU1 mutant does not respond to exogenously supplied inorganic nitrogen under normal conditions.

Genes (1): AT5G04140
